GlcNAc-GlcA-Gal-Gal-Xyl-Protein (cpd27157) in ModelSEED biochemistry

formula C34H54N2O27R2, charge 0; SMILES *[NH2+][C@@H](CO[C@@H]1OC[C@@H](O[C@@H]2O[C@H](CO)[C@H](O)[C@H](O[C@@H]3O[C@H](CO)[C@H](O)[C@H](O[C@@H]4O[C@H](C(=O)[O-])[C@@H](O[C@H]5O[C@H](CO)[C@@H](O)[C@H](O)[C@H]5NC(C)=O)[C@H](O)[C@H]4O)[C@H]3O)[C@H]2O)[C@H](O)[C@H]1O)C(*)=O

Synonyms: 3-O-(N-acetyl-alpha-D-glucosaminyl-(1->4)-beta-D-glucuronosyl-(1->3)-beta-D-galactosyl-(1->3)-beta-D-galactosyl-(1->4)-beta-D-xylosyl)-L-serine residue; O(3)-(alpha-D-GlcNAc-(1->4)-beta-D-GlcA-(1->3)-beta-D-Gal-(1->3)-beta-D-Gal-(1->4)-beta-D-Xyl)-L-Ser(1-) residue; a 3-O-[alpha-D-GlcNAc-(1->4)-beta-D-GlcA-(1->3)-beta-D-Gal-(1->3)-beta-D-Gal-(1->4)-beta-D-Xyl]-L-seryl-[protein]; a 3-O-[alpha-D-GlcNAc-(1->4)-beta-D-GlcA-(1->3)-beta-D-Gal-(1->3)-beta-D-Gal-(1->4)-beta-D-Xyl]-[core protein]; alpha-N-acetyl-D-glucosaminyl-(1->4)-beta-D-glucosyluronate-(1->3)-beta-D-galactosyl-(1->3)-beta-D-galactosyl-(1->4)-beta-D-xylosyl-[proteoglycan]; alpha-N-acetyl-D-glucosaminyl-(1->4)-beta-D-glucosyluronate-(1->3)-beta-D-galactosyl-(1->3)-beta-D-galactosyl-(1->4)-beta-D-xylosylproteoglycan; alpha-N-acetyl-D-glucosaminyl-(1->4)-beta-D-glucuronosyl-(1->3)-beta-D-galactosyl-(1->3)-beta-D-galactosyl-(1->4)-beta-D-xylosyl-[core protein]

MetaCyc GlcNAc-GlcA-Gal-Gal-Xyl-Protein; ChEBI 132104

Formed in:
- UDP-N-acetylglucosamine + GlcA-Gal-Gal-Xyl-Proteins <=> UDP + H+ + GlcNAc-GlcA-Gal-Gal-Xyl-Protein (rxn17572, EC 2.4.1.223)
Consumed in:
- UDPglucuronate + GlcNAc-GlcA-Gal-Gal-Xyl-Protein <=> UDP + H+ (rxn43750, EC 2.4.1.225)